Regulon: SufR regulon
Organism: Corynebacterium kroppenstedtii DSM 44385
Source: RegPrecise 3
Regulator type: Transcription factor
Regulation mode: repressor
Size: 7 genes in 1 operons
Method: comparative genomics reconstruction; positions are relative to the first gene's start codon
Biological process: Iron-sulfur cluster biogenesis
Effector: Iron-sulfur cluster redox state
Regulator family: ArsR
Regulator locus tag: ckrop_0953
Regulog: SufR - Corynebacteriaceae

Regulated operons:
Operon sufR-sufB-sufD-sufC-sufS-sufU-sufT
  Site: TTCCGACACACTAATGTTGTGTAA at -223 (score 6.1)
  sufR (ckrop_0953): Iron-sulfur cluster biogenesis transcriptional regulator SufR, ArsR family
  sufB (ckrop_0952): Iron-sulfur cluster assembly protein SufB
  sufD (ckrop_0951): Iron-sulfur cluster assembly protein SufD
  sufC (ckrop_0950): Iron-sulfur cluster assembly ATPase protein SufC
  sufS (ckrop_0948): Cysteine desulfurase (EC 2.8.1.7), SufS subfamily
  sufU (ckrop_0947): Iron-sulfur cluster assembly scaffold protein
  sufT (ckrop_0946): Predicted Fe-S cluster assembly protein
